A compound

## Properties
- Formula: C5H8O2SR2

## Reactions
- this compound + NADP+ <=> Very-long-chain 3-oxoacyl-[acyl-carrier protein] + NADPH + H+ (R13263, EC 1.1.1.-)
- this compound <=> Very-long-chain trans-2-enoyl-[acyl-carrier protein] + H2O (R13264, EC 4.2.1.-)

## Pathways
- Mycolic acid biosynthesis (map00074)
- Metabolic pathways (map01100)
- Biosynthesis of secondary metabolites (map01110)

## Modules
- Meromycolic acid biosynthesis, initiation and elongation FAS II (KasA) (M00885)
- Meromycolic acid biosynthesis, initiation and elongation FAS II (KasA and KasB) (M00886)

Name of this compound: Very-long-chain (3R)-3-hydroxyacyl-[acyl-carrier protein]
KEGG compound C22863
Also called: Very-long-chain (3R)-3-hydroxyacyl-[acp]

## Comment
- Generic compound in reaction hierarchy
- S-R = acyl-carrier protein

## Cross-references
- PubChem: 497620215
